PNPT1 (polyribonucleotide nucleotidyltransferase 1)
Homo sapiens, PhosphoSitePlus regulatory sites

Protein type: EC 2.7.7.8; Mitochondrial; Nucleotide Metabolism - purine; Nucleotide Metabolism - pyrimidine; RNA-binding; Transferase
UniProt: Q8TCS8

Modified sites with a known effect (1):
- S776 phosphorylation: IVMGEPIsQSSSNSQ | function: enzymatic activity, inhibited | process: carcinogenesis, induced; RNA stability, induced | note: suppresses RNAse activity and increases resistance of cancer cells to IR | PMID 22815474
